Reaction: OPC8-CoA + FAD <=> trans-2-Enoyl-OPC8-CoA + FADH2
KEGG reaction R07888

[Equation]
OPC8-CoA + FAD <=> trans-2-Enoyl-OPC8-CoA + FADH2

[Compounds]
FAD (C00016, C27H33N9O15P2)
FADH2 (C01352, C27H35N9O15P2)
OPC8-CoA (C16327, C39H64N7O18P3S)
trans-2-Enoyl-OPC8-CoA (C16328, C39H62N7O18P3S)

[Substrate-product pairs]
OPC8-CoA / trans-2-Enoyl-OPC8-CoA (RC00052)
FAD / FADH2 (RC00126)

[Pathways]
alpha-Linolenic acid metabolism (map00592)
Metabolic pathways (map01100)
Biosynthesis of secondary metabolites (map01110)

[Modules]
Jasmonic acid biosynthesis (M00113)

[Enzymes]
acyl-CoA oxidase (EC 1.3.3.6)

[Orthologs]
acyl-CoA oxidase (ACOX1_3, POX1, K00232): human ACOX1, ACOX3; budding yeast POX1; Arabidopsis ACX3, ACX6, ACX5, AT3G06690, ACX4, ACX1, ACX2
